Curated chemical-gene interactions, Comparative Toxicogenomics Database (part 8 of 8)
Organism: Mus musculus

- [lard co-treated with Cholesterol, Dietary co-treated with Dietary Sucrose co-treated with the compound co-treated with Glucose] results in decreased expression of XKR5 mRNA (PMID 37567420)
- [lard co-treated with Cholesterol, Dietary co-treated with Dietary Sucrose co-treated with the compound co-treated with Glucose co-treated with 2,4-Dichlorophenoxyacetic Acid] results in decreased expression of XLR3A mRNA (PMID 37567420)
- [lard co-treated with Cholesterol, Dietary co-treated with Dietary Sucrose co-treated with the compound co-treated with Glucose co-treated with Glyphosate] results in increased expression of XLR4B mRNA (PMID 37567420)
- [lard co-treated with Cholesterol, Dietary co-treated with Dietary Sucrose co-treated with the compound co-treated with Glucose] results in decreased expression of XLR4B mRNA (PMID 37567420)
- [lard co-treated with Cholesterol, Dietary co-treated with Dietary Sucrose co-treated with the compound co-treated with Glucose] results in decreased expression of XLR4C mRNA (PMID 37567420)
- [lard co-treated with Cholesterol, Dietary co-treated with Dietary Sucrose co-treated with the compound co-treated with Glucose] results in decreased expression of ZAP70 mRNA (PMID 37567420)
- [lard co-treated with Cholesterol, Dietary co-treated with Dietary Sucrose co-treated with the compound co-treated with Glucose] results in increased expression of ZBTB16 mRNA (PMID 37567420)
- [lard co-treated with Cholesterol, Dietary co-treated with Dietary Sucrose co-treated with the compound co-treated with Glucose co-treated with Herbicides] results in decreased expression of ZDHHC19 mRNA (PMID 37567420)
- [lard co-treated with Cholesterol, Dietary co-treated with Dietary Sucrose co-treated with the compound co-treated with Glucose co-treated with 2,4-Dichlorophenoxyacetic Acid] results in decreased expression of ZFAND4 mRNA (PMID 37567420)
- [lard co-treated with Cholesterol, Dietary co-treated with Dietary Sucrose co-treated with the compound co-treated with Glucose] results in increased expression of ZFP300 mRNA (PMID 37567420)
- [lard co-treated with Cholesterol, Dietary co-treated with Dietary Sucrose co-treated with the compound co-treated with Glucose co-treated with Herbicides] results in decreased expression of ZFP647 mRNA (PMID 37567420)
- [lard co-treated with Cholesterol, Dietary co-treated with Dietary Sucrose co-treated with the compound co-treated with Glucose co-treated with Glyphosate] results in increased expression of ZFP683 mRNA (PMID 37567420)
- [lard co-treated with Cholesterol, Dietary co-treated with Dietary Sucrose co-treated with the compound co-treated with Glucose] results in decreased expression of ZFP683 mRNA (PMID 37567420)
- [lard co-treated with Cholesterol, Dietary co-treated with Dietary Sucrose co-treated with the compound co-treated with Glucose] results in decreased expression of ZFP811 mRNA (PMID 37567420)
- [lard co-treated with Cholesterol, Dietary co-treated with Dietary Sucrose co-treated with the compound co-treated with Glucose] results in increased expression of ZFP972 mRNA (PMID 37567420)
- [lard co-treated with Cholesterol, Dietary co-treated with Dietary Sucrose co-treated with the compound co-treated with Glucose co-treated with Glyphosate] results in decreased expression of ZKSCAN2 mRNA (PMID 37567420)

Effects on cell and tissue processes:
- the compound results in increased alkaline phosphatase activity, in Serum (PMID 27531227)
- Cyclosporine inhibits the reaction [[the compound co-treated with Amino Acids, Peptides, and Proteins] promotes the reaction [Acetaminophen results in increased apoptotic process]], in Hepatocytes, Cells, Cultured (PMID 15486922)
- [Dietary Fats co-treated with Cholesterol, Dietary co-treated with Dietary Sucrose co-treated with the compound co-treated with Ethanol] results in increased apoptotic process, in Liver (PMID 37271273)
- [Dietary Fats co-treated with Cholesterol, Dietary co-treated with Dietary Sucrose co-treated with the compound] results in increased apoptotic process, in Liver (PMID 37271273)
- [the compound co-treated with Amino Acids, Peptides, and Proteins] promotes the reaction [Acetaminophen results in increased apoptotic process], in Hepatocytes, Cells, Cultured (PMID 15486922)
- [the compound co-treated with Dietary Fats] affects calcium ion homeostasis, in Heart, Mitochondria (PMID 28916335)
- troxerutin inhibits the reaction [[the compound co-treated with Dietary Fats] affects calcium ion homeostasis], in Heart, Mitochondria (PMID 28916335)
- [[Glucose co-treated with imeglimin] affects carbohydrate metabolic process] which results in increased abundance of the compound, in Islets of Langerhans (PMID 40638403)
- NFE2L2 protein affects the reaction [[sodium arsenite results in increased carbohydrate metabolic process] which results in increased abundance of the compound], in Liver (PMID 33933676)
- [sodium arsenite results in increased carbohydrate metabolic process] which results in increased abundance of the compound, in Liver (PMID 33933676)
- SQSTM1 protein affects the reaction [[sodium arsenite results in increased carbohydrate metabolic process] which results in increased abundance of the compound], in Liver (PMID 33933676)
- [2,4-Dichlorophenoxyacetic Acid co-treated with Glyphosate] promotes the reaction [[lard co-treated with Cholesterol co-treated with Glucose co-treated with Sucrose co-treated with the compound] results in decreased cell population proliferation], in Spermatogonia (PMID 37615203)
- [2,4-Dichlorophenoxyacetic Acid co-treated with Glyphosate] promotes the reaction [[lard co-treated with Cholesterol co-treated with Glucose co-treated with Sucrose co-treated with the compound] results in decreased cell population proliferation], in Epididymis, Epithelial Cells (PMID 37615203)
- [2,4-Dichlorophenoxyacetic Acid co-treated with Glyphosate] promotes the reaction [[[lard co-treated with Cholesterol co-treated with Glucose co-treated with Sucrose co-treated with the compound] results in decreased cell population proliferation] which results in decreased expression of PCNA protein], in Spermatogonia (PMID 37615203)
- [2,4-Dichlorophenoxyacetic Acid co-treated with Glyphosate] promotes the reaction [[[lard co-treated with Cholesterol co-treated with Glucose co-treated with Sucrose co-treated with the compound] results in decreased cell population proliferation] which results in decreased expression of PCNA protein], in Epididymis, Epithelial Cells (PMID 37615203)
- [2,4-Dichlorophenoxyacetic Acid co-treated with lard co-treated with Cholesterol co-treated with Glucose co-treated with Sucrose co-treated with the compound] results in decreased cell population proliferation, in Spermatogonia (PMID 37615203)
- [[2,4-Dichlorophenoxyacetic Acid co-treated with lard co-treated with Cholesterol co-treated with Glucose co-treated with Sucrose co-treated with the compound] results in decreased cell population proliferation] which results in decreased expression of PCNA protein, in Spermatogonia (PMID 37615203)
- 2,4-Dichlorophenoxyacetic Acid promotes the reaction [[lard co-treated with Cholesterol co-treated with Glucose co-treated with Sucrose co-treated with the compound] results in decreased cell population proliferation], in Epididymis, Epithelial Cells (PMID 37615203)
- 2,4-Dichlorophenoxyacetic Acid promotes the reaction [[[lard co-treated with Cholesterol co-treated with Glucose co-treated with Sucrose co-treated with the compound] results in decreased cell population proliferation] which results in decreased expression of PCNA protein], in Epididymis, Epithelial Cells (PMID 37615203)
- [Glyphosate co-treated with 2,4-Dichlorophenoxyacetic Acid co-treated with lard co-treated with Cholesterol, Dietary co-treated with Dietary Sucrose co-treated with the compound co-treated with Glucose] results in decreased cell population proliferation, in Kidney Tubules, Epithelial Cells (PMID 37567420)
- [Glyphosate co-treated with lard co-treated with Cholesterol co-treated with Glucose co-treated with Sucrose co-treated with the compound] results in decreased cell population proliferation, in Spermatogonia (PMID 37615203)
- [[Glyphosate co-treated with lard co-treated with Cholesterol co-treated with Glucose co-treated with Sucrose co-treated with the compound] results in decreased cell population proliferation] which results in decreased expression of PCNA protein, in Spermatogonia (PMID 37615203)
- [Herbicides co-treated with lard co-treated with Cholesterol, Dietary co-treated with Dietary Sucrose co-treated with the compound co-treated with Glucose] results in decreased cell population proliferation, in Kidney Tubules, Epithelial Cells (PMID 37567420)
- [lard co-treated with Cholesterol co-treated with Glucose co-treated with Sucrose co-treated with the compound] results in decreased cell population proliferation, in Spermatogonia (PMID 37615203)
- [lard co-treated with Cholesterol co-treated with Glucose co-treated with Sucrose co-treated with the compound] results in decreased cell population proliferation, in Epididymis, Epithelial Cells (PMID 37615203)
- [[lard co-treated with Cholesterol co-treated with Glucose co-treated with Sucrose co-treated with the compound] results in decreased cell population proliferation] which results in decreased expression of PCNA protein, in Spermatogonia (PMID 37615203)
- [[lard co-treated with Cholesterol co-treated with Glucose co-treated with Sucrose co-treated with the compound] results in decreased cell population proliferation] which results in decreased expression of PCNA protein, in Epididymis, Epithelial Cells (PMID 37615203)
- the compound results in increased cholesterol biosynthetic process, in Serum (PMID 27531227)
- Plant Preparations inhibits the reaction [the compound results in increased cholesterol biosynthetic process], in Serum (PMID 27531227)
- [the compound affects cholesterol homeostasis] which results in increased abundance of Cholesterol, in Plasma (PMID 39519554)
- [Dietary Fats co-treated with Cholesterol, Dietary co-treated with Dietary Sucrose co-treated with the compound] affects cholesterol metabolic process, in Serum (PMID 37271273)
- [[Dietary Fats co-treated with Cholesterol, Dietary co-treated with Dietary Sucrose co-treated with the compound] affects cholesterol metabolic process] which results in increased abundance of Cholesterol, in Serum (PMID 37271273)
- [Dietary Fats co-treated with Cholesterol, Dietary co-treated with Dietary Sucrose co-treated with the compound co-treated with Ethanol] affects cholesterol metabolic process, in Serum (PMID 37271273)
- [[Dietary Fats co-treated with Cholesterol, Dietary co-treated with Dietary Sucrose co-treated with the compound co-treated with Ethanol] affects cholesterol metabolic process] which results in increased abundance of Cholesterol, in Serum (PMID 37271273)
- [Dietary Fats co-treated with Cholesterol, Dietary co-treated with Dietary Sucrose co-treated with the compound co-treated with Ethanol] results in increased collagen fibril organization, in Hepatocytes (PMID 37271273)
- [Dietary Fats co-treated with Cholesterol, Dietary co-treated with Dietary Sucrose co-treated with the compound] results in increased collagen fibril organization, in Hepatocytes (PMID 37271273)
- Ethanol affects the reaction [the compound affects copper ion homeostasis], in Plasma (PMID 26858005)
- the compound affects copper ion homeostasis, in Plasma (PMID 26858005)
- the compound affects the reaction [Ethanol affects copper ion homeostasis], in Plasma (PMID 26858005)
- the compound inhibits the reaction [Ethanol affects copper ion homeostasis], in Liver (PMID 26858005)
- [lard co-treated with Cholesterol, Dietary co-treated with Dietary Sucrose co-treated with the compound co-treated with Glucose] affects creatinine metabolic process, in Serum (PMID 37567420)
- [[lard co-treated with Cholesterol, Dietary co-treated with Dietary Sucrose co-treated with the compound co-treated with Glucose] affects creatinine metabolic process] which results in increased abundance of Creatinine, in Serum (PMID 37567420)
- the compound affects fatty acid biosynthetic process, in Plasma (PMID 31672515)
- [the compound affects fatty acid biosynthetic process] which results in increased abundance of Fatty Acids, Nonesterified, in Plasma (PMID 31672515)
- the compound affects feeding behavior (PMID 31672515)
- [Ethanol co-treated with the compound] results in decreased ferroxidase activity, in Plasma (PMID 26858005)
- the compound results in decreased ferroxidase activity, in Plasma (PMID 26858005)
- [bisphenol A affects fructose metabolic process] which results in decreased abundance of the compound, in Placenta (PMID 32071231)
- [ferric oxide affects fructose metabolic process] which results in decreased abundance of the compound, in Seminal Vesicles (PMID 28077287)
- the compound inhibits the reaction [Ethanol results in decreased gluconeogenesis], in Plasma (PMID 26858005)
- the compound results in increased gluconeogenesis, in Plasma (PMID 26858005)
- [the compound co-treated with Dietary Fats] results in decreased glutathione biosynthetic process, in Heart, Mitochondria (PMID 28916335)
- troxerutin inhibits the reaction [[the compound co-treated with Dietary Fats] results in decreased glutathione biosynthetic process], in Heart, Mitochondria (PMID 28916335)
- the compound affects glutathione metabolic process, in Liver (PMID 28257781)
- [the compound affects glutathione metabolic process] which results in increased abundance of Glutathione Disulfide, in Liver (PMID 28257781)
- [the compound co-treated with Dietary Fats] results in decreased glutathione peroxidase activity, in Heart, Mitochondria (PMID 28916335)
- the compound results in decreased glutathione peroxidase activity, in Liver (PMID 27531227)
- Plant Preparations inhibits the reaction [the compound results in decreased glutathione peroxidase activity], in Liver (PMID 27531227)
- troxerutin inhibits the reaction [[the compound co-treated with Dietary Fats] results in decreased glutathione peroxidase activity], in Heart, Mitochondria (PMID 28916335)
- the compound inhibits the reaction [Acetaminophen results in increased glycogen catabolic process], in Hepatocytes, Cells, Cultured (PMID 8690080)
- the compound inhibits the reaction [Bucladesine results in increased glycogen catabolic process], in Hepatocytes, Cells, Cultured (PMID 8690080)
- the compound inhibits the reaction [Buthionine Sulfoximine results in increased glycogen catabolic process], in Hepatocytes, Cells, Cultured (PMID 8690080)
- the compound inhibits the reaction [Diamide results in increased glycogen catabolic process], in Hepatocytes, Cells, Cultured (PMID 8690080)
- the compound inhibits the reaction [Vitamin K 3 results in increased glycogen catabolic process], in Hepatocytes, Cells, Cultured (PMID 8690080)
- [Dietary Fats co-treated with Cholesterol, Dietary co-treated with Dietary Sucrose co-treated with the compound co-treated with Ethanol] results in increased hepatic stellate cell activation, in Hepatic Stellate Cells (PMID 37271273)
- [[Dietary Fats co-treated with Cholesterol, Dietary co-treated with Dietary Sucrose co-treated with the compound co-treated with Ethanol] results in increased hepatic stellate cell activation] which results in increased expression of ACTA2 protein, in Hepatic Stellate Cells (PMID 37271273)
- the compound results in increased inflammatory response, in Liver (PMID 31672515)
- [the compound co-treated with Sodium Benzoate] affects intestinal epithelial structure maintenance, in Intestines (PMID 39519554)
- [the compound co-treated with Sorbic Acid] affects intestinal epithelial structure maintenance, in Intestines (PMID 39519554)
- the compound results in increased L-aspartate:2-oxoglutarate aminotransferase activity, in Serum (PMID 27531227)
- [2,4-Dichlorophenoxyacetic Acid co-treated with Glyphosate] promotes the reaction [[[lard co-treated with Cholesterol co-treated with Glucose co-treated with Sucrose co-treated with the compound] affects spermatogenesis] which results in decreased Leydig cell proliferation], in Leydig Cells (PMID 37615203)
- 2,4-Dichlorophenoxyacetic Acid promotes the reaction [[[lard co-treated with Cholesterol co-treated with Glucose co-treated with Sucrose co-treated with the compound] affects spermatogenesis] which results in decreased Leydig cell proliferation], in Leydig Cells (PMID 37615203)
- [[lard co-treated with Cholesterol co-treated with Glucose co-treated with Sucrose co-treated with the compound] affects spermatogenesis] which results in decreased Leydig cell proliferation, in Leydig Cells (PMID 37615203)
- [the compound co-treated with Dietary Fats] results in increased lipid catabolic process, in Heart, Mitochondria (PMID 28916335)
- the compound results in increased lipid catabolic process, in Liver (PMID 27531227, 31672515)
- [the compound results in increased lipid catabolic process] which results in increased abundance of Thiobarbituric Acid Reactive Substances, in Liver (PMID 31672515)
- Plant Preparations inhibits the reaction [the compound results in increased lipid catabolic process], in Liver (PMID 27531227)
- troxerutin inhibits the reaction [[the compound co-treated with Dietary Fats] results in increased lipid catabolic process], in Myocardium (PMID 28916335)
- troxerutin inhibits the reaction [[the compound co-treated with Dietary Fats] results in increased lipid catabolic process], in Heart, Mitochondria (PMID 28916335)
- [the compound co-treated with Ethanol] results in increased lipid droplet formation, in Liver, Hepatocytes (PMID 26858005)
- the compound results in increased lipid droplet formation, in Liver, Hepatocytes (PMID 26858005)
- [lard co-treated with Cholesterol, Dietary co-treated with Dietary Sucrose co-treated with the compound co-treated with Glucose] results in increased lipid droplet formation, in Kidney Tubules (PMID 37567420)
- the compound results in decreased lipid homeostasis, in Liver (PMID 28257781)
- the compound results in decreased lipid homeostasis, in Serum (PMID 28257781)
- [Dietary Fats co-treated with Cholesterol, Dietary co-treated with Dietary Sucrose co-treated with the compound co-treated with Ethanol] results in increased lipid oxidation, in Liver (PMID 37271273)
- [[Dietary Fats co-treated with Cholesterol, Dietary co-treated with Dietary Sucrose co-treated with the compound co-treated with Ethanol] results in increased lipid oxidation] which results in increased abundance of Malondialdehyde, in Liver (PMID 37271273)
- [Dietary Fats co-treated with Cholesterol, Dietary co-treated with Dietary Sucrose co-treated with the compound] results in increased lipid oxidation, in Liver (PMID 37271273)
- [[Dietary Fats co-treated with Cholesterol, Dietary co-treated with Dietary Sucrose co-treated with the compound] results in increased lipid oxidation] which results in increased abundance of Malondialdehyde, in Liver (PMID 37271273)
- [Glyphosate co-treated with 2,4-Dichlorophenoxyacetic Acid co-treated with lard co-treated with Cholesterol, Dietary co-treated with Dietary Sucrose co-treated with the compound co-treated with Glucose] results in increased macrophage migration, in Kidney (PMID 37567420)
- [Herbicides co-treated with lard co-treated with Cholesterol, Dietary co-treated with Dietary Sucrose co-treated with the compound co-treated with Glucose] results in increased macrophage migration, in Kidney (PMID 37567420)
- the compound promotes the reaction [Tribulus extract results in decreased mitochondrial electron transport, NADH to ubiquinone], in Neural Stem Cells, Cell Line, Tumor (PMID 36214339)
- the compound inhibits the reaction [Tribulus extract results in decreased mitochondrial electron transport, succinate to ubiquinone], in Neural Stem Cells, Cell Line, Tumor (PMID 36214339)
- [the compound co-treated with Dietary Fats] results in decreased mitochondrion organization, in Heart, Mitochondria (PMID 28916335)
- troxerutin inhibits the reaction [[the compound co-treated with Dietary Fats] results in decreased mitochondrion organization], in Heart, Mitochondria (PMID 28916335)
- the compound inhibits the reaction [Tribulus extract results in increased negative regulation of cell migration], in Neural Stem Cells, Cell Line, Tumor (PMID 36214339)
- the compound inhibits the reaction [Tribulus extract results in increased negative regulation of mitochondrial membrane potential], in Neural Stem Cells, Cell Line, Tumor (PMID 36214339)
- the compound inhibits the reaction [Tribulus extract results in increased negative regulation of oxidative phosphorylation], in Neural Stem Cells, Cell Line, Tumor (PMID 36214339)
- the compound results in increased negative regulation of oxidative phosphorylation, in Neural Stem Cells, Cell Line, Tumor (PMID 36214339)
- the compound results in decreased positive regulation of apoptotic process, in Hepatocytes (PMID 28257781)
- [Tribulus extract co-treated with the compound] results in increased positive regulation of cellular metabolic process, in Neural Stem Cells, Cell Line, Tumor (PMID 36214339)
- FGF21 gene mutant form inhibits the reaction [the compound results in increased positive regulation of fatty acid biosynthetic process], in Liver (PMID 28123933)
- the compound results in increased positive regulation of fatty acid biosynthetic process, in Liver (PMID 28123933)
- the compound results in increased positive regulation of hepatic stellate cell activation, in Liver (PMID 28123933)
- the compound results in increased positive regulation of inflammatory response, in Serum (PMID 28123933)
- [Dietary Fats co-treated with the compound] results in increased positive regulation of leukocyte adhesion to vascular endothelial cell, in Femoral Artery (PMID 26824242)
- sarpogrelate inhibits the reaction [[Dietary Fats co-treated with the compound] results in increased positive regulation of leukocyte adhesion to vascular endothelial cell], in Femoral Artery (PMID 26824242)
- the compound results in decreased positive regulation of lipid catabolic process, in Liver (PMID 28257781)
- the compound results in decreased positive regulation of macrophage chemotaxis, in Adipose Tissue (PMID 28257781)
- the compound results in increased positive regulation of mitochondrial membrane potential, in Neural Stem Cells, Cell Line, Tumor (PMID 36214339)
- the compound inhibits the reaction [Adenosine Monophosphate results in increased positive regulation of protein serine/threonine kinase activity], in Liver (PMID 28257781)
- FGF21 gene mutant form inhibits the reaction [the compound results in increased positive regulation of sequestering of triglyceride], in Liver (PMID 28123933)
- the compound results in increased positive regulation of sequestering of triglyceride, in Liver (PMID 28123933)
- [the compound co-treated with Dietary Fats] results in increased reactive oxygen species biosynthetic process, in Heart, Mitochondria (PMID 28916335)
- troxerutin inhibits the reaction [[the compound co-treated with Dietary Fats] results in increased reactive oxygen species biosynthetic process], in Heart, Mitochondria (PMID 28916335)
- [the compound co-treated with Dietary Fats] results in increased release of cytochrome c from mitochondria, in Heart, Mitochondria (PMID 28916335)
- troxerutin inhibits the reaction [[the compound co-treated with Dietary Fats] results in increased release of cytochrome c from mitochondria], in Heart, Mitochondria (PMID 28916335)
- [lard co-treated with Cholesterol co-treated with Glucose co-treated with Sucrose co-treated with the compound] affects spermatogenesis, in Testis (PMID 37615203)
- [the compound co-treated with Dietary Fats] results in decreased superoxide dismutase activity, in Heart, Mitochondria (PMID 28916335)
- the compound results in decreased superoxide dismutase activity, in Liver (PMID 27531227)
- Plant Preparations inhibits the reaction [the compound results in decreased superoxide dismutase activity], in Liver (PMID 27531227)
- troxerutin inhibits the reaction [[the compound co-treated with Dietary Fats] results in decreased superoxide dismutase activity], in Heart, Mitochondria (PMID 28916335)
- [2,4-Dichlorophenoxyacetic Acid co-treated with Glyphosate co-treated with lard co-treated with Cholesterol co-treated with Glucose co-treated with Sucrose co-treated with the compound] affects testosterone biosynthetic process, in Serum (PMID 37615203)
- [[2,4-Dichlorophenoxyacetic Acid co-treated with Glyphosate co-treated with lard co-treated with Cholesterol co-treated with Glucose co-treated with Sucrose co-treated with the compound] affects testosterone biosynthetic process] which results in decreased abundance of Testosterone, in Serum (PMID 37615203)
- [2,4-Dichlorophenoxyacetic Acid co-treated with lard co-treated with Cholesterol co-treated with Glucose co-treated with Sucrose co-treated with the compound] affects testosterone biosynthetic process, in Serum (PMID 37615203)
- [[2,4-Dichlorophenoxyacetic Acid co-treated with lard co-treated with Cholesterol co-treated with Glucose co-treated with Sucrose co-treated with the compound] affects testosterone biosynthetic process] which results in decreased abundance of Testosterone, in Serum (PMID 37615203)
- [Ethanol co-treated with the compound] results in increased triglyceride biosynthetic process, in Liver (PMID 26858005)
- the compound results in increased triglyceride biosynthetic process, in Plasma (PMID 31672515)
- the compound results in increased triglyceride biosynthetic process, in Serum (PMID 27531227)
- the compound results in increased triglyceride biosynthetic process, in Liver (PMID 26858005)
- [the compound results in increased triglyceride biosynthetic process] which results in increased abundance of Triglycerides, in Plasma (PMID 31672515)
- Plant Preparations inhibits the reaction [the compound results in increased triglyceride biosynthetic process], in Serum (PMID 27531227)
- [the compound affects triglyceride homeostasis] which results in increased abundance of Triglycerides, in Plasma (PMID 39519554)
- [Dietary Fats co-treated with Cholesterol, Dietary co-treated with Dietary Sucrose co-treated with the compound] affects triglyceride metabolic process, in Serum (PMID 37271273)
- [[Dietary Fats co-treated with Cholesterol, Dietary co-treated with Dietary Sucrose co-treated with the compound] affects triglyceride metabolic process] which results in increased abundance of Triglycerides, in Serum (PMID 37271273)
- [Dietary Fats co-treated with Cholesterol, Dietary co-treated with Dietary Sucrose co-treated with the compound co-treated with Ethanol] affects triglyceride metabolic process, in Serum (PMID 37271273)
- [[Dietary Fats co-treated with Cholesterol, Dietary co-treated with Dietary Sucrose co-treated with the compound co-treated with Ethanol] affects triglyceride metabolic process] which results in increased abundance of Triglycerides, in Serum (PMID 37271273)
- the compound results in increased very-low-density lipoprotein particle assembly, in Serum (PMID 28123933)
- [the compound results in increased very-low-density lipoprotein particle assembly] which results in increased secretion of very low density lipoprotein triglyceride, in Serum (PMID 28123933)

Compound: Fructose (MeSH D005632)
